# C8x-C8y:*-N1a:N4x+N5x-N4x+N5x
KEGG reaction class RC00457 (atom-type changes at the reaction centre, the different atoms and the matched atoms)

Substrate-product pairs:
- IMP / GMP

Reactions:
- IMP + Ammonia + NADP+ <=> GMP + NADPH + H+ (R01134)

Pathways:
- Purine metabolism (rn00230)
- Metabolic pathways (rn01100)
- Nucleotide metabolism (rn01232)

Orthologs:
- GMP reductase [EC:1.7.1.7] (K00364)
- GMP reductase [EC:1.7.1.7] (K26110)
